Pathway figure: FGF signalling: diverse roles during early vertebrate embryogenesis
Paper: FGF signalling: diverse roles during early vertebrate embryogenesis. Karel Dorey, et al. Development. ;137(22):3731-3742. PMC3747497, F1
Automatic matches of the figure's words to Homo sapiens gene names (unchecked): GAB1, GAB2, SRC, FRS2, GRB2

Caption: FGF signalling is initiated by ligand-dependent dimerisation of the FGFR, which leads to the cross-phosphorylation (P) of tyrosine residues in the intracellular domain of the receptor tyrosine kinase (not shown). These phosphorylated residues are then bound specifically by several intracellular signal transduction proteins, including PLCγ, FRS2 and Src family members. These initiate several intracellular signalling pathways, including the (A) PLCγ pathway, (B) PI3K/PKB pathway and (C) the Ras/ERK pathway. The cell responses to these different pathways are shown. CamKII, calcium/calmodulin-dependent protein kinase II; DAG, diacylglycerol; ERK, extracellular-signal related kinase; FGF, fibroblast growth factor; FGFR, fibroblast growth factor receptor; FRS2, fibroblast growth factor receptor substrate 2; Gab, Grb2-associated protein; Grb2, growth factor receptor-bound protein 2; HSPG, heparan sulphate proteoglycan; IP3, inositol (1,4,5)-trisphosphate; MEK, mitogen-activated protein kinase kinase (also known as MAP2K); PI3K, phosphoinositide 3-kinase; PIP3, phosphatidylinositol (3,4,5)-trisphosphate; PKB, protein kinase B; PKC, protein kinase C; PLCγ, phospholipase C γ; cRaf, v-raf-leukemia viral oncogene homologue 1 (also known as RAF1); Ras, rat sarcoma (also known as Harvey rat sarcoma virus oncogene homologue); SHP2, SH2 domain-containing tyrosine phosphatase 2 (also known as PTPN11); SOS, son of sevenless; Src, sarcoma proto-oncogene tyrosine kinase.
